Organism: Aspergillus nidulans (strain FGSC A4 / ATCC 38163 / CBS 112.46 / NRRL 194 / M139) (Emericella nidulans)

Sub-pathway: L-tryptophan from chorismate
Step 1 of 5: Multifunctional tryptophan biosynthesis protein, gene trpC, UniProt P06531, EC 4.1.3.27, 4.1.1.48, 5.3.1.24
  N-(5-phospho-beta-D-ribosyl)anthranilate = 1-(2-carboxyphenylamino)-1-deoxy-D-ribulose 5-phosphate [RHEA:21540]
  1-(2-carboxyphenylamino)-1-deoxy-D-ribulose 5-phosphate + H(+) = (1S,2R)-1-C-(indol-3-yl)glycerol 3-phosphate + CO2 + H2O [RHEA:23476]
  chorismate + L-glutamine = anthranilate + pyruvate + L-glutamate + H(+) [RHEA:21732]
  Function: Trifunctional enzyme bearing the Gln amidotransferase (GATase) domain of anthranilate synthase, indole-glycerolphosphate synthase, and phosphoribosylanthranilate isomerase activities.
Step 3 of 5: Multifunctional tryptophan biosynthesis protein, gene trpC, UniProt P06531, EC 4.1.3.27, 4.1.1.48, 5.3.1.24
  N-(5-phospho-beta-D-ribosyl)anthranilate = 1-(2-carboxyphenylamino)-1-deoxy-D-ribulose 5-phosphate [RHEA:21540]
  1-(2-carboxyphenylamino)-1-deoxy-D-ribulose 5-phosphate + H(+) = (1S,2R)-1-C-(indol-3-yl)glycerol 3-phosphate + CO2 + H2O [RHEA:23476]
  chorismate + L-glutamine = anthranilate + pyruvate + L-glutamate + H(+) [RHEA:21732]
Step 4 of 5: Multifunctional tryptophan biosynthesis protein, gene trpC, UniProt P06531, EC 4.1.3.27, 4.1.1.48, 5.3.1.24
  N-(5-phospho-beta-D-ribosyl)anthranilate = 1-(2-carboxyphenylamino)-1-deoxy-D-ribulose 5-phosphate [RHEA:21540]
  1-(2-carboxyphenylamino)-1-deoxy-D-ribulose 5-phosphate + H(+) = (1S,2R)-1-C-(indol-3-yl)glycerol 3-phosphate + CO2 + H2O [RHEA:23476]
  chorismate + L-glutamine = anthranilate + pyruvate + L-glutamate + H(+) [RHEA:21732]
  Function: Trifunctional enzyme bearing the Gln amidotransferase (GATase) domain of anthranilate synthase, indole-glycerolphosphate synthase, and phosphoribosylanthranilate isomerase activities.

Pathway: L-tryptophan biosynthesis (amino-acid biosynthesis) in Aspergillus nidulans (strain FGSC A4 / ATCC 38163 / CBS 112.46 / NRRL 194 / M139) (Emericella nidulans).
